Organism: Brachyspira hyodysenteriae (strain ATCC 49526 / WA1)

Member: Phosphate acyltransferase, gene plsX (BHWA1_01668), UniProt C0R200, EC 2.3.1.274
  a fatty acyl-[ACP] + phosphate = an acyl phosphate + holo-[ACP] [RHEA:42292]
  Location: Cytoplasm
  Function: Catalyzes the reversible formation of acyl-phosphate (acyl-PO(4)) from acyl-[acyl-carrier-protein] (acyl-ACP). This enzyme utilizes acyl-ACP as fatty acyl donor, but not acyl-CoA.
  Evidence for the pathway: by sequence model

Pathway: phospholipid metabolism (lipid metabolism) in Brachyspira hyodysenteriae (strain ATCC 49526 / WA1).
